Source: MetaCyc pathway diagram

Processes:
1. 3 malonyl-CoA + 3 H+ + (E)-cinnamoyl-CoA => pinosylvin + 4 coenzyme A + 4 CO2
   catalysed by: pinosylvin synthase
2. pinosylvin + SAM => pinosylvin monomethylether + SAH + H+
   catalysed by: pinosylvin-3-O-methyltransferase
3. 3 H+ + 3 malonyl-CoA + 3-phenylpropanoyl-CoA => 4 coenzyme A + dihydropinosylvin + 4 CO2
   catalysed by: pinosylvin synthase

Pathway name: pinosylvin metabolism

Identifier: PWY-5045
